Fatty acid biosynthesis in Brucella canis (strain ATCC 23365 / NCTC 10854 / RM-666)

Class: Lipid metabolism

Member: Acyl carrier protein, gene acpP (BCAN_A0464), UniProt A9M8Y2
  Location: Cytoplasm
  Function: Carrier of the growing fatty acid chain in fatty acid biosynthesis.
  Evidence for the pathway: by sequence model
Member: 3-hydroxydecanoyl-[acyl-carrier-protein] dehydratase, gene fabA (BCAN_A2215), UniProt A9MA02, EC 4.2.1.59, 5.3.3.14
  a (3R)-hydroxyacyl-[ACP] = a (2E)-enoyl-[ACP] + H2O [RHEA:13097]
  (3R)-hydroxydecanoyl-[ACP] = (2E)-decenoyl-[ACP] + H2O [RHEA:41860]
  (2E)-decenoyl-[ACP] = (3Z)-decenoyl-[ACP] [RHEA:23568]
  Location: Cytoplasm
  Function: Necessary for the introduction of cis unsaturation into fatty acids. Catalyzes the dehydration of (3R)-3-hydroxydecanoyl-ACP to E-(2)-decenoyl-ACP and then its isomerization to Z-(3)-decenoyl-ACP. Can catalyze the dehydratase reaction for beta-hydroxyacyl-ACPs with saturated chain lengths up to 16:0, being most active on intermediate chain length.
  Evidence for the pathway: by sequence model
Member: Beta-ketoacyl-[acyl-carrier-protein] synthase III, gene fabH (BCAN_A0789), UniProt A9MAF6, EC 2.3.1.180
  malonyl-[ACP] + acetyl-CoA + H(+) = 3-oxobutanoyl-[ACP] + CO2 + CoA [RHEA:12080]
  Location: Cytoplasm
  Evidence for the pathway: by sequence model
